Bioactive Constituents, Mechanisms, and Complementary Therapeutic Applications of Food–Medicine Continuum Materia Medica for Atherosclerosis Prevention and Treatment
Bioactive Constituents, Mechanisms, and Complementary Therapeutic Applications of Food–Medicine Continuum Materia Medica for Atherosclerosis Prevention and Treatment. Xiaorong Zhang, et al. Pharmaceuticals (Basel). 2026 Jun;19(6). PMC13304787, F2

Signaling pathway network diagram of anti-atherosclerotic effects of food and medicine continuum materia medica

Possible Homo sapiens genes, matched automatically to the figure's text: NLRP3, ABCA1, LBP, NQO1
